# C5
Organism: Homo sapiens

Complexes listed under this subunit:
C5, C8A, C8B, C8G, C7, C6, CD59 [PDB; PDB:8b0f]
SC5bp-7 complex: C5, C7, C6 [Compleat; PMID 410885]
C5, C9 x3, C8A, C8B, C8G, C7, C6, CD59 [PDB; PDB:8b0g, PDB:8b0h]
C5 x2 [PDB; PDB:4p39, PDB:3hqa, PDB:5b71, PDB:3cu7, PDB:8coe, PDB:3hqb, PDB:4uu9, PDB:3kls]
C5b6 complement complex: C5 x2, C6 [ComplexPortal, PDB; PMID 18688235, 14755292, 22832194; PDB:4a5w, PDB:4e0s]
Membrane attack complex: C5 x2, C9, C8A, C8B, C8G, C7, C6 [ComplexPortal, PDB, SIGNOR; PMID 26841837, 26489954, 14755292, 34667172, 30552328; PDB:6h03, PDB:5fmw, PDB:7nyd, PDB:6h04, PDB:6dlw, PDB:7nyc]